One subsystem of OptFlux repository model iAbaylyiV4, a genome-scale metabolic model of Acinetobacter baylyi ADP1: 1 reaction and 2 genes.
The model file names no subsystems; reactions are grouped by the subsystem or pathway that their identifiers have in BiGG, VMH, KEGG or MetaCyc, so a group may be only a fragment of its pathway.

- h2o2 + 2 reduced glutathione → oxidized glutathione + 2 h2o in the cytosol. glutathione peroxidase, encoded by ACIAD_RS00895 or ACIAD_RS09565.

Genes: ACIAD_RS00895, ACIAD_RS09565

Subsystem: reactive oxygen species degradation